MNXR161694: Phospholipid: diacylglycerol acyltransferase (14:0/20:5(5Z,8Z,11Z,14Z,17Z)/14:0)

Reaction: 1,2-Diacyl-sn-glycerol(14:0/20:5(5Z,8Z,11Z,14Z,17Z)) (MNXM1091508) + Phosphatidylcholine(16:1(9Z)/14:0) (MNXM1093733) = 1-16:1(9Z)-2-lysophosphatidylcholine (MNXM1091650) + Triacylglycerol (14:0/20:5(5Z,8Z,11Z,14Z,17Z)/14:0) (MNXM1094162)
Not balanced or not checked.
Compounds:
- 1,2-Diacyl-sn-glycerol(14:0/20:5(5Z,8Z,11Z,14Z,17Z)) (MNXM1091508; biggM:12dgr140205n3)
- Phosphatidylcholine(16:1(9Z)/14:0) (MNXM1093733; biggM:pc1619Z140)
- 1-16:1(9Z)-2-lysophosphatidylcholine (MNXM1091650; biggM:1agpc161)
- Triacylglycerol (14:0/20:5(5Z,8Z,11Z,14Z,17Z)/14:0) (MNXM1094162; biggM:tag140205n3140)

The same reaction in each source database:
- BiGG PLDAGAT_MYRS_EPA_MYRS_PC_3_c (Phospholipid: diacylglycerol acyltransferase (14:0/20:5(5Z,8Z,11Z,14Z,17Z)/14:0)): 1-16:1(9Z)-2-lysophosphatidylcholine + Triacylglycerol (14:0/20:5(5Z,8Z,11Z,14Z,17Z)/14:0) = 1,2-Diacyl-sn-glycerol(14:0/20:5(5Z,8Z,11Z,14Z,17Z)) + Phosphatidylcholine(16:1(9Z)/14:0)
